Organism: Drosophila melanogaster

Components:
- LSm3 (UniProt Q8IMX8)
- LSm7 (UniProt Q9VJI7)
- CG17768 (UniProt Q9VKW8)
- CG6610 (UniProt Q9VRT7)
- CG10418 (UniProt Q9VTW6)
- CG2021 (UniProt Q9W087)
- CG9344 (UniProt Q9W2P5)
- RNA URS000009C54D_7227, 1 copy

Evidence: biological system reconstruction evidence based on orthology evidence used in manual assertion (ECO:0005544)
References: PMID 32518066, PMID 29367453

Complex: U6 small nuclear ribonucleoprotein complex
Complex Portal accession: CPX-26483

Non-coding RNA containing complex, part of the pre-B complex that acts as a chaperone for U6 spliceosomal-RNA. The spliceosome is a highly dynamic structure, assembled by sequential binding and release of the small nuclear RNAs (snRNA) and protein factors which removes intronic sequence from pre-mRNA. U6 is part of the activated spliceosome and is involved in the first trans-estherification step of splicing. After splicing is complete, the spliceosome disassembles and free U6 snRNP forms. It then reassociates with U4 to form U4/U6 snRNP.

Properties: Circular complex formed when the LSM2-8 ring binds U6 snRNA to form the complete U6 snRNP. Note, unlike the Sm ring found in the other spliceosomal snRNPs, this complex contains an Sm-like ring. The LSM2-8 heteroheptameric ring specifically recognizes the 2', 3' cyclic phosphate end of U6 RNA, with a preference for binding RNA that has been post-transcriptionally modified by the 3'exoribonuclease USB1 (Q9VHB3), which leaves a 3' terminal phosphate on U6.

Gene Ontology: mRNA splicing, via spliceosome (GO:0000398); RNA exonuclease activity (GO:0004532); U6 snRNP (GO:0005688); spliceosomal complex (GO:0005681)